Regulated entity: PRKD1
Type: protein
Organism: Homo sapiens
Identifier: Q15139
Protein name: Serine/threonine-protein kinase D1

Curated causal relations that act on it:
- ABL1 (Tyrosine-protein kinase ABL1) up-regulates the activity of PRKD1 by phosphorylation at Tyr463 (NDTGSRYyKEIPLSE).
  Evidence (PMID 12637538; Homo sapiens): We show that Abl directly phosphorylates PKD at Tyr(463) in vitro, and in cells phosphorylation of this site is sufficient to mediate full activation of PKD
  Evidence (PMID 12637538; Homo sapiens, HeLa cell): Abl Phosphorylates and Activates PKD through Tyr463 Phosphorylation
- ABL1 (Tyrosine-protein kinase ABL1) up-regulates PRKD1 by phosphorylation at Tyr463 (NDTGSRYyKEIPLSE).
  Evidence (PMID 12637538; Homo sapiens): By using a phospho-specific antibody, we show that abl directly phosphorylates pkd at tyr(463) in vitro, and in cells phosphorylation of this site is sufficient to mediate full activation of pkd
- PKA (protein family: PRKACA, PRKACG, PRKACB) up-regulates the activity of PRKD1 by phosphorylation at Ser742 (GEKSFRRsVVGTPAY).
  Evidence (PMID 18692497): The results presented in this study indicate that during mitosis, PKD3 and PKD are phosphorylated at Ser(731) and Ser(744) within their activation loop by a mechanism that requires protein kinase C. Mitosis-associated PKD3 Ser(731) and PKD Ser(744) phosphorylation is related to the catalytic activation of these kinases as evidenced by in vivo phosphorylation of histone deacetylase 5, a substrate of PKD and PKD3.
- PRKCA (Protein kinase C alpha type) up-regulates PRKD1 by phosphorylation at Ser742 (GEKSFRRsVVGTPAY), Ser738 (ARIIGEKsFRRSVVG).
  Evidence (PMID 10197446; Homo sapiens): These results provide direct evidence that pkd becomes activated in vivo as a consequence of pkc-mediated phosphorylation of serines 744 and 748.
- PRKCD (Protein kinase C delta type) up-regulates PRKD1 by phosphorylation at Ser738 (ARIIGEKsFRRSVVG), Ser742 (GEKSFRRsVVGTPAY).
  Evidence (PMID 15024053; Homo sapiens): Here we show that activation of pkd in response to oxidative stress requires two sequential signaling events, i.e., phosphorylation of tyr463 by abl, which in turn promotes a second step, phosphorylation of the pkd activation loop (ser738/ser742). We show that this is mediated by pkcdelta (protein kinase cdelta)
- PRKCH (Protein kinase C eta type) up-regulates PRKD1 by phosphorylation at Ser742 (GEKSFRRsVVGTPAY), Ser738 (ARIIGEKsFRRSVVG).
  Evidence (PMID 10197446; Homo sapiens): These results provide direct evidence that pkd becomes activated in vivo as a consequence of pkc-mediated phosphorylation of serines 744 and 748.
- PRKD1 (Serine/threonine-protein kinase D1) up-regulates PRKD1 by phosphorylation at Ser910 (KALGERVsIL), Ser205 (GVRRRRLsNVSLTGV).
  Evidence (PMID 10473617; Homo sapiens, B-lymphocyte): Activation of the serine kinase protein kinase d (pkd)/pkcmicro is controlled by the phosphorylation of two serine residues within its activation loop via a pkc-dependent signaling cascade. In this study we have identified the c-terminal serine 916 residue as an in vivo phosphorylation site within active pkd/pkcmu. moreover, using different mutants of pkd/pkcmu, we show that serine 916 is not trans-phosphorylated by an upstream kinase but is rather an autophosphorylation event that occurs following activation of pkd/pkcmu.
  Evidence (PMID 19029298; Homo sapiens): We show that pkd1-ser916 autophosphorylation does not necessarily correlate with pkd1 activity. Rather, autophosphorylation at ser916 is required for subsequent autophosphorylation at ser748.
  Evidence (PMID 10867018; Homo sapiens): Activation of the serine/threonine kinase, protein kinase d (pkd/pkc mu) via a phorbol ester/pkc-dependent pathway involves phosphorylation events. the second autophosphorylation site (ser(203)) lies in that region of the regulatory domain
- SRC (Proto-oncogene tyrosine-protein kinase Src) up-regulates the activity of PRKD1 by phosphorylation at Tyr432 (KEGWMVHyTSKDTLR), Tyr463 (NDTGSRYyKEIPLSE), Tyr502 (TTANVVYyVGENVVN).
  Evidence (PMID 12637538; Homo sapiens, HeLa cell): Here we report that PKD is tyrosine-phosphorylated within the PH domain, leading to activation. This phosphorylation is mediated by a pathway that consists of the Src and Abl tyrosine kinases and occurs in response to stimulation with pervanadate and oxidative stress. Mutational analysis revealed three tyrosine phosphorylation sites (Tyr(432), Tyr(463), and Tyr(502)), which are regulated by the Src-Abl pathway, and phosphorylation of only one of these (Tyr(463)) leads to PKD activation.
- SRC (Proto-oncogene tyrosine-protein kinase Src) up-regulates PRKD1 by phosphorylation at Tyr95 (KFPECGFyGMYDKIL).
  Evidence (PMID 17804414; Homo sapiens): Critical for the regulation of pkd1 activity in response to oxidative stress are src- and abl-mediated tyrosine phosphorylations that eventually lead to protein kinase cdelta (pkcdelta)-mediated activation of pkd1. our data suggest that pkd1 phosphorylation at tyr95 generates a binding motif for pkcdelta, and that oxidative stress-mediated pkcdelta/pkd interaction results in pkd1 activation loop phosphorylation and activation.
- YWHAQ (14-3-3 protein theta) down-regulates PRKD1 (indirect).
  Evidence (PMID 10092600; in vitro): 14-3-3tau strongly down-regulates pkcmu kinase activity in vitro
- MAPK13 (Mitogen-activated protein kinase 13) down-regulates PRKD1 by phosphorylation.
  Evidence (PMID 19135240; Homo sapiens): P38delta catalyzes an inhibitory phosphorylation of pkd1, thereby attenuating stimulated insulin secretion.
- ABL1 (Tyrosine-protein kinase ABL1) acts, with unknown effect, on PRKD1 by phosphorylation at Tyr502 (TTANVVYyVGENVVN), Tyr432 (KEGWMVHyTSKDTLR).
  Evidence (PMID 12637538; Homo sapiens, HeLa cell): Here we report that PKD is tyrosine-phosphorylated within the PH domain, leading to activation. [..] Mutation of the other two sites, Tyr432 and Tyr502, had no significant influence on PKD activity.
- PRKD1 (Serine/threonine-protein kinase D1) acts, with unknown effect, on PRKD1 by phosphorylation at Ser738 (ARIIGEKsFRRSVVG), Ser742 (GEKSFRRsVVGTPAY).
  Evidence (PMID 10867018; in vitro): The last two autophosphorylation sites (Ser(744) and Ser(748)) are located in the activation loop but are only phosphorylated in the isolated PKD-catalytic domain and not in the full-length PKD; they may affect enzyme catalysis but are not involved in the activation of wild-type PKD by phorbol ester.   These results indicate that neither of the activation loop serines is involved in PDBu-induced activation but that they may be involved in catalysis or in maintaining the conformation of the enzyme prot